Curated chemical-gene interactions, Comparative Toxicogenomics Database
Organism: Cavia porcellus

Effects on cell and tissue processes:
- the compound affects small intestine smooth muscle contraction, in Ileum (PMID 24345467)

Compound: 7-hydroxymitragynine (MeSH C482678)
